A KEGG ortholog group

Pathways:
- p53 signaling pathway (map04115)

Name of this ortholog: apoptosis regulatory protein Siva
KEGG ortholog K22744
Symbol: SIVA1

Genes in model organisms:
- Homo sapiens (human): SIVA1
- Mus musculus (house mouse): Siva1
- Drosophila melanogaster (fruit fly): CG13373
- Rattus norvegicus (rat): Siva1
- Danio rerio (zebrafish): siva1

References:
- Prasad KV et al. CD27, a member of the tumor necrosis factor receptor family, induces apoptosis and binds to Siva, a proapoptotic protein. Proc Natl Acad Sci U S A 94:6346-51 (1997) PMID:9177220
